4,4'-thiobis(6-tert-butyl-3-cresol)
Homo sapiens, Comparative Toxicogenomics Database, MeSH C040020

4,4'-thiobis(6-tert-butyl-3-cresol) binds to protein:
- ESR1 (PMID 16231125)

Interactions in context:
- 4,4'-thiobis(6-tert-butyl-3-cresol) inhibits the reaction [Estradiol binds to ESR1 protein] (PMID 16231125)
